MNXR166088: 4-hydroxy-3-polyprenylbenzoate 5-hydroxylase

Reaction: 2 oxidized [2Fe-2S]-[ferredoxin] (MNXM1089881) + 3,4-dihydroxy-5-(all-trans-hexaprenyl)benzoate (MNXM2783) + H2O (WATER) = 2 reduced [2Fe-2S]-[ferredoxin] (MNXM1089882) + 4-hydroxy-3-(all-trans-hexaprenyl)benzoate (MNXM1371538) + O2 (MNXM735438)
Not balanced or not checked.
EC numbers: 1.14.15.45 (4-hydroxy-3-polyprenylbenzoate 5-hydroxylase)

The same reaction in each source database:
- Rhea 20361: 4-hydroxy-3-(all-trans-hexaprenyl)benzoate + 2 reduced [2Fe-2S]-[ferredoxin] + O2 + 2 H(+) = 3,4-dihydroxy-5-(all-trans-hexaprenyl)benzoate + 2 oxidized [2Fe-2S]-[ferredoxin] + H2O
